Pathway: gluconeogenesis
Organism: Sulfurisphaera tokodaii (strain DSM 16993 / JCM 10545 / NBRC 100140 / 7) (Sulfolobus tokodaii)

Class: Carbohydrate biosynthesis

Member: Fructose-1,6-bisphosphate aldolase/phosphatase, gene fbp (STK_03180), UniProt F9VMT6, EC 3.1.3.11, 4.1.2.13
  beta-D-fructose 1,6-bisphosphate + H2O = beta-D-fructose 6-phosphate + phosphate [RHEA:11064] PMID:15274916, PMID:20348906, PMID:21983966
  beta-D-fructose 1,6-bisphosphate = D-glyceraldehyde 3-phosphate + dihydroxyacetone phosphate [RHEA:14729] PMID:20348906, PMID:21983966
  Cofactors: Mg(2+)
  Evidence for the pathway: curator inference (PMID:20348906, PMID:21983966)
Member: Phosphoenolpyruvate carboxykinase [GTP], gene pckG (STK_10580), UniProt Q972S7, EC 4.1.1.32
  oxaloacetate + GTP = phosphoenolpyruvate + GDP + CO2 [RHEA:10388]
  Cofactors: Mn(2+)
  Location: Cytoplasm
  Evidence for the pathway: by sequence model
Member: Triosephosphate isomerase, gene tpiA (STK_20300), UniProt Q96YZ9, EC 5.3.1.1
  D-glyceraldehyde 3-phosphate = dihydroxyacetone phosphate [RHEA:18585]
  Location: Cytoplasm
  Evidence for the pathway: by sequence model
